L-arginine degradation via AST pathway in Pseudomonas putida (strain ATCC 47054 / DSM 6125 / CFBP 8728 / NCIMB 11950 / KT2440)

Class: Amino-acid degradation

Sub-pathway: L-glutamate and succinate from L-arginine
Step 2 of 5: N-succinylarginine dihydrolase, gene astB (PP_4477), UniProt Q88EI5, EC 3.5.3.23
  N(2)-succinyl-L-arginine + 2 H2O + 2 H(+) = N(2)-succinyl-L-ornithine + 2 NH4(+) + CO2 [RHEA:19533]
  Function: Catalyzes the hydrolysis of N(2)-succinylarginine into N(2)-succinylornithine, ammonia and CO(2).
  Evidence for the pathway: by sequence model
Step 4 of 5: N-succinylglutamate 5-semialdehyde dehydrogenase, gene astD (PP_4478), UniProt Q88EI4, EC 1.2.1.71
  N-succinyl-L-glutamate 5-semialdehyde + NAD(+) + H2O = N-succinyl-L-glutamate + NADH + 2 H(+) [RHEA:10812]
  Function: Catalyzes the NAD-dependent reduction of succinylglutamate semialdehyde into succinylglutamate.
  Evidence for the pathway: by sequence model
Step 5 of 5: Succinylglutamate desuccinylase, gene astE (PP_4475), UniProt Q88EI7, EC 3.5.1.96
  N-succinyl-L-glutamate + H2O = L-glutamate + succinate [RHEA:15169]
  Cofactors: Zn(2+)
  Evidence for the pathway: by sequence model
